Reaction: melibiose + beta-D-fructose = raffinose + H2O
Mass and charge balanced.
Compounds:
- melibiose (MNXM1103965; chebi:28053), C12H22O11, charge 0, SMILES OC[C@H]1O[C@H](OC[C@H]2OC(O)[C@H](O)[C@@H](O)[C@@H]2O)[C@H](O)[C@@H](O)[C@H]1O
- beta-D-fructose (MNXM1364098; chebi:28645), C6H12O6, charge 0, SMILES OC[C@H]1O[C@](O)(CO)[C@@H](O)[C@@H]1O
- raffinose (MNXM1108339; chebi:16634), C18H32O16, charge 0, SMILES OC[C@H]1O[C@H](OC[C@H]2O[C@H](O[C@]3(CO)O[C@H](CO)[C@@H](O)[C@@H]3O)[C@H](O)[C@@H](O)[C@@H]2O)[C@H](O)[C@@H](O)[C@H]1O
- H2O (WATER; mnx:WATER), H2O, charge 0, SMILES [H]O[H]

The same reaction in each source database:
- ModelSEED: H2O + Melitose = Melibiose + beta-D-Fructose

Names: raffinose fructohydrolase; R_RFH

Source identifiers: ModelSEED rxn34780
MetaNetX MNXR180705
